Reaction: Arg-Pro-Arg-Gly-Ala-Ser-Phe + ATP = Arg-Pro-Arg-Gly-Ala-Ser-phosphate-Phe + ADP
Not balanced or not checked.
Compounds:
- Arg-Pro-Arg-Gly-Ala-Ser-Phe (MNXM167095; sabiorkM:29312)
- ATP (MNXM3; chebi:30616), C10H12N5O13P3, charge -4, SMILES NC1=NC=NC2=C1N=CN2[C@@H]1O[C@H](COP(=O)([O-])OP(=O)([O-])OP(=O)([O-])[O-])[C@@H](O)[C@H]1O
- Arg-Pro-Arg-Gly-Ala-Ser-phosphate-Phe (MNXM167096; sabiorkM:29311)
- ADP (MNXM40333; chebi:456216), C10H12N5O10P2, charge -3, SMILES NC1=NC=NC2=C1N=CN2[C@@H]1O[C@H](COP(=O)([O-])OP(=O)([O-])[O-])[C@@H](O)[C@H]1O

The same reaction in each source database:
- SABIO-RK: ATP + Arg-Pro-Arg-Gly-Ala-Ser-Phe = ADP + Arg-Pro-Arg-Gly-Ala-Ser-phosphate-Phe

Names: non-specific serine/threonine protein kinase
EC numbers: 2.7.11.1 (non-specific serine/threonine protein kinase)
Source identifiers: SABIO-RK 13749
MetaNetX MNXR132300
